CLEC10A: pathway-derived functional interactions
Reactome functional interaction network. Organism: Homo sapiens.

- CLEC10A is functionally linked, without direction, to [same complex, shared input] MUC1, MUC12, MUC13, MUC15, MUC16, MUC17, MUC19, MUC2, MUC20, MUC21, MUC3A, MUC3B, MUC4, MUC5AC, MUC5B, MUC6, MUC7, MUCL1.